Relations of Homo sapiens OR5D14 in Comparative Toxicogenomics Database, through Pathway Commons

OR5D14 is affected by 2-palmitoylglycerol [PMID 37199045]; aflatoxin B1 [PMID 27153756]; paracetamol [PMID 26690555]; valproic acid [PMID 29154799].